A compound

Properties
* Formula: C16H25N5O16P2
* Exact mass: 605.0772
* Mol weight: 605.34

Reactions
* GDP-mannose <=> this compound (R00889, EC 5.1.3.18)
* GDP-L-gulose <=> this compound (R07673, EC 5.1.3.-)
* this compound + D-Mannose 1-phosphate <=> beta-L-Galactose 1-phosphate + GDP-mannose (R07678, EC 2.7.7.69)

Pathways
* Ascorbate and aldarate metabolism (map00053)
* Amino sugar and nucleotide sugar metabolism (map00520)
* Metabolic pathways (map01100)
* Biosynthesis of secondary metabolites (map01110)
* Biosynthesis of cofactors (map01240)
* Biosynthesis of nucleotide sugars (map01250)

Modules
* Ascorbate biosynthesis, plants, fructose-6P => ascorbate (M00114)

Classification
* Nucleotide sugars [br08020.html] > Monosaccharides vs nucleotides

The compound described above: GDP-L-galactose
KEGG compound C02280
Also called: GDP-beta-L-galactose

Cross-references
* PubChem: 5337
* KNApSAcK: C00007455
* PDB-CCD: GDC[PDBj]
* NIKKAJI: J969.615F
